The Uncharacterized Archaeal 4 or 6 TMS Protein (UA4,6P) Family (TC 9.B.346)

Transporter Classification Database family. Class 9: Incompletely Characterized Transport Systems; subclass 9.B: Putative transport proteins. Superfamily: Glycosyl/Acyl Transferase (GAT) Superfamily.

9.b.346. The Uncharacterized Archaeal 4 or 6 TMS Protein (UA4,6P) Family The UA4,6P family consists of proteins largely from Lokiarchaeota. These proteins can have either 4 or 6 TMSs. There are 3 distantly related subfamilies, subfamilies 1 - 3, and especially subfamily 2 appears to be related to TC families 9.B.183, 9.B.225, and 9.B.142, all of which are glycosyl transferases including the DUF2029 domain-containing proteins, functionally characterized members of which have been shown to be glycosyl transferases. These enzymes are larger than the proteins included in TC family 9.B.346 with 8 - 10 TMSs. Protein 9.B.346.2.2 is annotated as a DUF2029 protein in the NCBI protein database.